MNXR168139: reaction in the MetaNetX namespace

Reaction: hexadecanoyl-CoA (MNXM1106160) + 1-(9Z-octadecenoyl)-sn-glycero-3-phosphoethanolamine (MNXM32955) = 1-(9Z-octadecenoyl)-2-hexadecanoyl-sn-glycero-3-phosphoethanolamine (MNXM71683) + CoA (MNXM727276)
Mass and charge balanced.
Compounds:
- hexadecanoyl-CoA (MNXM1106160; chebi:57379), C37H62N7O17P3S, charge -4, SMILES CCCCCCCCCCCCCCCC(=O)SCCNC(=O)CCNC(=O)[C@H](O)C(C)(C)COP(=O)([O-])OP(=O)([O-])OC[C@H]1O[C@@H](N2C=NC3=C2N=CN=C3N)[C@H](O)[C@@H]1OP(=O)([O-])[O-]
- 1-(9Z-octadecenoyl)-sn-glycero-3-phosphoethanolamine (MNXM32955; chebi:74971), C23H46NO7P, charge 0, SMILES CCCCCCCC/C=C\CCCCCCCC(=O)OC[C@@H](O)COP(=O)([O-])OCC[NH3+]
- 1-(9Z-octadecenoyl)-2-hexadecanoyl-sn-glycero-3-phosphoethanolamine (MNXM71683; chebi:78813), C39H76NO8P, charge 0, SMILES CCCCCCCC/C=C\CCCCCCCC(=O)OC[C@H](COP(=O)([O-])OCC[NH3+])OC(=O)CCCCCCCCCCCCCCC
- CoA (MNXM727276; chebi:57287), C21H32N7O16P3S, charge -4, SMILES CC(C)(COP(=O)([O-])OP(=O)([O-])OC[C@H]1O[C@@H](N2C=NC3=C2N=CN=C3N)[C@H](O)[C@@H]1OP(=O)([O-])[O-])[C@@H](O)C(=O)NCCC(=O)NCCS

The same reaction in each source database:
- Rhea 42236: 1-(9Z-octadecenoyl)-sn-glycero-3-phosphoethanolamine + hexadecanoyl-CoA = 1-(9Z-octadecenoyl)-2-hexadecanoyl-sn-glycero-3-phosphoethanolamine + CoA
